Reaction: NADH (MNXM10) + (E)-cinnamate (MNXM1371727) + H(+) (MNXM1) + O2 (MNXM735438) = (2E)-3-(cis-5,6-dihydroxycyclohexa-1,3-dien-1-yl)prop-2-enoate (MNXM1371274) + NAD(+) (MNXM8)
Mass and charge balanced.
Compounds:
- NADH (MNXM10; chebi:57945), C21H27N7O14P2, charge -2, SMILES NC(=O)C1=CN([C@@H]2O[C@H](COP(=O)([O-])OP(=O)([O-])OC[C@H]3O[C@@H](N4C=NC5=C4N=CN=C5N)[C@H](O)[C@@H]3O)[C@@H](O)[C@H]2O)C=CC1
- (E)-cinnamate (MNXM1371727; chebi:15669), C9H7O2, charge -1, SMILES O=C([O-])/C=C/C1=CC=CC=C1
- H(+) (MNXM1; mnx:PROTON), H, charge 1, SMILES [H+]
- O2 (MNXM735438; chebi:15379), O2, charge 0, SMILES O=O
- (2E)-3-(cis-5,6-dihydroxycyclohexa-1,3-dien-1-yl)prop-2-enoate (MNXM1371274; chebi:61451), C9H9O4, charge -1, SMILES O=C([O-])/C=C/C1=CC=C[C@H](O)[C@@H]1O
- NAD(+) (MNXM8; chebi:57540), C21H26N7O14P2, charge -1, SMILES NC(=O)C1=CC=C[N+]([C@@H]2O[C@H](COP(=O)([O-])OP(=O)([O-])OC[C@H]3O[C@@H](N4C=NC5=C4N=CN=C5N)[C@H](O)[C@@H]3O)[C@@H](O)[C@H]2O)=C1

The same reaction in each source database:
- KEGG: trans-Cinnamate + Oxygen + NADH + H+ <=> cis-3-(3-Carboxyethenyl)-3,5-cyclohexadiene-1,2-diol + NAD+
- Rhea: (E)-cinnamate + NADH + O2 + H(+) = (2E)-3-(cis-5,6-dihydroxycyclohexa-1,3-dien-1-yl)prop-2-enoate + NAD(+)
- ModelSEED: NADH + O2 + H+ + (E)-Cinnamate = NAD + cis-3-(3-Carboxyethenyl)-3,5-cyclohexadiene-1,2-diol

Names: trans-cinnamate,NADH:oxygen oxidoreductase (2,3-hydroxylating); 3-phenylpropanoate dioxygenase; 3-phenylpropanoate,NADH:oxygen oxidoreductase (2,3-hydroxylating); 3-phenylpropionate dioxygenase; Cinnamate dioxygenase; Hca dioxygenase; HcaA1A2CD; R06783; trans-Cinnamate,NADH:oxygen oxidoreductase (2,3-hydroxylating)
EC numbers: 1.14.12.19 (3-phenylpropanoate dioxygenase)
Source identifiers: KEGG R06783, Rhea 25058, ModelSEED rxn04598
MetaNetX MNXR198109
